One subsystem of Sco-GEM, a genome-scale metabolic model of Streptomyces coelicolor A3(2): 21 reactions and 10 genes.
The model file names no subsystems; reactions are grouped by the subsystem or pathway that their identifiers have in BiGG, VMH, KEGG or MetaCyc, so a group may be only a fragment of its pathway.

reaction | equation | compartment | EC | gene rule | PMID
inosose 2,3-dehydratase | 2-Inosose <=> H2O + 3,5/4-trihydroxycyclohexa-1,2-dione | cytoplasm | 4.2.1.44 | SC8F11.08 | -
3D-(3,5/4)-trihydroxycyclohexane-1,2-dione hydrolase | H2O + 3,5/4-trihydroxycyclohexa-1,2-dione <=> 5-Deoxy glucuronic acid + H+ | cytoplasm | 3.7.1.22 | SCO6975 | -
5-Deoxy glucuronate isomerase | 5-Deoxy glucuronic acid <=> 2-Deoxy-5-keto-D-gluconic acid | cytoplasm | 5.3.1.30 | SC8F11.02c | -
myo-Inositol-1-phosphate synthase | D-Glucose 6-phosphate => 1D-myo-Inositol 1-phosphate | cytoplasm | 5.5.1.4 | SCE29.12c or SCH24.21c or SC3F9.08 | -
myo-inositol-3-phosphate monophosphatase;inositol monopohsphatase;inositol-1(or 4)-monophosphatase;myo-inositol 3-phosphate monophosphatase;inositol monophosphatase | H2O + 1L-myo-Inositol 1-phosphate => myo-Inositol + Phosphate | cytoplasm | 3.1.3.25 | SCO0479 or SCO5860 or G_SCO6445 | -
Phosphatidylinositol synthase (n-C12:0) | CDP-1,2-didodecanoylglycerol + myo-Inositol => CMP + H+ + phosphatidylinositol (didodecanoyl, n-C12:0) | cytoplasm | - | SCL2.17c | -
Phosphatidylinositol synthase (n-C14:0) | CDP-1,2-ditetradecanoylglycerol + myo-Inositol => CMP + H+ + phosphatidylinositol (ditetradecanoyl, n-C14:0) | cytoplasm | - | SCL2.17c | -
Phosphatidylinositol synthase (n-C14:1) | CDP-1,2-ditetradec-7-enoylglycerol + myo-Inositol => CMP + H+ + phosphatidylinositol (ditetradec-7-enoyl, n-C14:1) | cytoplasm | - | SCL2.17c | -
Phosphatidylinositol synthase (n-C15:0) | CDP-1,2-dipentadecanoylglycerol + myo-Inositol => CMP + H+ + phosphatidylinositol (dipentadecanoyl, n-C15:0) | cytoplasm | - | SCL2.17c | -
Phosphatidylinositol synthase (n-C16:0) | CDP-1,2-dihexadecanoylglycerol + myo-Inositol => CMP + H+ + phosphatidylinositol (dihexadecanoyl, n-C16:0) | cytoplasm | - | SCL2.17c | -
Phosphatidylinositol synthase (n-C16:1) | CDP-1,2-dihexadec-9-enoylglycerol + myo-Inositol => CMP + H+ + phosphatidylinositol (dihexadec-9enoyl, n-C16:1) | cytoplasm | - | SCL2.17c | -
Phosphatidylinositol synthase (n-C17:0) | CDP-1,2-diheptadecanoylglycerol + myo-Inositol => CMP + H+ + phosphatidylinositol (diheptadecanoyl, n-C17:0) | cytoplasm | - | SCL2.17c | -
Phosphatidylinositol synthase (n-C18:0) | CDP-1,2-dioctadecanoylglycerol + myo-Inositol => CMP + H+ + phosphatidylinositol (dioctadecanoyl, n-C18:0) | cytoplasm | - | SCL2.17c | -
Phosphatidylinositol synthase (n-C18:1) | CDP-1,2-dioctadec-11-enoylglycerol + myo-Inositol => CMP + H+ + phosphatidylinositol (dioctadec-11-enoyl, n-C18:1) | cytoplasm | - | SCL2.17c | -
Phosphatidylinositol synthase (ante-iso-C15:0) | CDP-1,2-diante-isopentadecanoylglycerol + myo-Inositol => CMP + H+ + phosphatidylinositol (diante-isopentadecanoyl, ante-iso-C15:0) | cytoplasm | - | SCL2.17c | -
Phosphatidylinositol synthase (ante-iso-C17:0) | CDP-1,2-diante-isoheptadecanoylglycerol + myo-Inositol => CMP + H+ + phosphatidylinositol (diante-isoheptadecanoyl, ante-iso-C17:0) | cytoplasm | - | SCL2.17c | -
Phosphatidylinositol synthase (iso-C14:0) | CDP-1,2-diisotetradecanoylglycerol + myo-Inositol => CMP + H+ + phosphatidylinositol (diisotetradecanoyl, iso-C14:0) | cytoplasm | - | SCL2.17c | -
Phosphatidylinositol synthase (iso-C15:0) | CDP-1,2-diisopentadecanoylglycerol + myo-Inositol => CMP + H+ + phosphatidylinositol (diisopentadecanoyl, iso-C15:0) | cytoplasm | - | SCL2.17c | -
Phosphatidylinositol synthase (iso-C16:0) | CDP-1,2-diisohexadecanoylglycerol + myo-Inositol => CMP + H+ + phosphatidylinositol (diisohexadecanoyl, iso-C16:0) | cytoplasm | - | SCL2.17c | -
Phosphatidylinositol synthase (iso-C17:0) | CDP-1,2-diisoheptadecanoylglycerol + myo-Inositol => CMP + H+ + phosphatidylinositol (diisoheptadecanoyl, iso-C17:0) | cytoplasm | - | SCL2.17c | -
Phosphatidylinositol synthase (iso-C18:0) | CDP-1,2-diisooctadecanoylglycerol + myo-Inositol => CMP + H+ + phosphatidylinositol (diisooctadecanoyl, iso-C18:0) | cytoplasm | - | SCL2.17c | -

Subsystem: Inositol phosphate metabolism